MNXR182032: quinone reductase

Reaction: 5-methoxy-2-methyl-3-(all-trans-nonaprenyl)benzene-1,4-diol (MNXM10366) + NADP(+) (MNXM5) = H(+) (MNXM1) + NADPH (MNXM738702) + 2-methoxy-5-methyl-6-all-trans-nonaprenyl-1,4-benzoquinone (MNXM9870)
Mass and charge balanced.
Compounds:
- 5-methoxy-2-methyl-3-(all-trans-nonaprenyl)benzene-1,4-diol (MNXM10366; chebi:84531), C53H82O3, charge 0, SMILES COC1=C(O)C(C/C=C(\C)CC/C=C(\C)CC/C=C(\C)CC/C=C(\C)CC/C=C(\C)CC/C=C(\C)CC/C=C(\C)CC/C=C(\C)CCC=C(C)C)=C(C)C(O)=C1
- NADP(+) (MNXM5; chebi:58349), C21H25N7O17P3, charge -3, SMILES NC(=O)C1=CC=C[N+]([C@@H]2O[C@H](COP(=O)([O-])OP(=O)([O-])OC[C@H]3O[C@@H](N4C=NC5=C4N=CN=C5N)[C@H](OP(=O)([O-])[O-])[C@@H]3O)[C@@H](O)[C@H]2O)=C1
- H(+) (MNXM1; mnx:PROTON), H, charge 1, SMILES [H+]
- NADPH (MNXM738702; chebi:57783), C21H26N7O17P3, charge -4, SMILES NC(=O)C1=CN([C@@H]2O[C@H](COP(=O)([O-])OP(=O)([O-])OC[C@H]3O[C@@H](N4C=NC5=C4N=CN=C5N)[C@H](OP(=O)([O-])[O-])[C@@H]3O)[C@@H](O)[C@H]2O)C=CC1
- 2-methoxy-5-methyl-6-all-trans-nonaprenyl-1,4-benzoquinone (MNXM9870; chebi:183116), C53H80O3, charge 0, SMILES COC1=CC(=O)C(C)=C(C/C=C(\C)CC/C=C(\C)CC/C=C(\C)CC/C=C(\C)CC/C=C(\C)CC/C=C(\C)CC/C=C(\C)CC/C=C(\C)CCC=C(C)C)C1=O
EC numbers: 1.6.5.2 (NAD(P)H dehydrogenase (quinone))

The same reaction in each source database:
- ModelSEED rxn36792 (quinone reductase; DT-diaphorase; NAD(P)H dehydrogenase; NAD(P)H dehydrogenase (quinone); NAD(P)H menadione reductase; NAD(P)H-quinone dehydrogenase; NAD(P)H-quinone oxidoreductase; NAD(P)H2 dehydrogenase (quinone); NAD(P)H: (quinone-acceptor)oxidoreductase; NAD(P)H: menadione oxidoreductase; NAD(P)H:(quinone-acceptor) oxidoreductase; NAD(P)H:quinone oxidoreductase; NADH-menadione reductase; NQO1; NQOR-RXN.c.metaexp.CPD-11662_CPD-9872_NADP_NADPH; QR1; dehydrogenase, reduced nicotinamide adenine dinucleotide (phosphate, quinone); diaphorase; flavoprotein NAD(P)H-quinone reductase; menadione oxidoreductase; menadione reductase; naphthoquinone reductase; p-benzoquinone reductase; phylloquinone reductase; reduced NAD(P)H dehydrogenase; reduced nicotinamide-adenine dinucleotide (phosphate) dehydrogenase; viologen accepting pyridine nucleotide oxidoreductase; vitamin K reductase; vitamin-K reductase): NADPH + H+ + 2-nonaprenyl-3-methyl-6-methoxy-1,4-benzoquinone = NADP + 2-nonaprenyl-3-methyl-6-methoxy-1,4-benzoquinol
- ModelSEED rxn36866 (quinone reductase; DT-diaphorase; NAD(P)H dehydrogenase; NAD(P)H dehydrogenase (quinone); NAD(P)H menadione reductase; NAD(P)H-quinone dehydrogenase; NAD(P)H-quinone oxidoreductase; NAD(P)H2 dehydrogenase (quinone); NAD(P)H: (quinone-acceptor)oxidoreductase; NAD(P)H: menadione oxidoreductase; NAD(P)H:(quinone-acceptor) oxidoreductase; NAD(P)H:quinone oxidoreductase; NADH-menadione reductase; NQO1; NQOR-RXN.d.metaexp.CPD-11662_CPD-9872_NADP_NADPH; QR1; dehydrogenase, reduced nicotinamide adenine dinucleotide (phosphate, quinone); diaphorase; flavoprotein NAD(P)H-quinone reductase; menadione oxidoreductase; menadione reductase; naphthoquinone reductase; p-benzoquinone reductase; phylloquinone reductase; reduced NAD(P)H dehydrogenase; reduced nicotinamide-adenine dinucleotide (phosphate) dehydrogenase; viologen accepting pyridine nucleotide oxidoreductase; vitamin K reductase; vitamin-K reductase): NADPH + H+ + 2-nonaprenyl-3-methyl-6-methoxy-1,4-benzoquinone = NADP + 2-nonaprenyl-3-methyl-6-methoxy-1,4-benzoquinol
